CDC53 (SGD:S000002290)
GO-CAM causal activity model. Organism: Saccharomyces cerevisiae S288C.

Annotated activities:
- CDC53 has DNA replication origin binding [direct assay: PMID 16421250]
- CDC53 acts in SCF-dependent proteasomal ubiquitin-dependent protein catabolic process [direct assay: PMID 9346239]
- CDC53 acts in ubiquitin-dependent protein catabolic process [direct assay: PMID 9346239]
- CDC53 acts in G1/S transition of mitotic cell cycle [mutant phenotype: PMID 8943317]
- CDC53 acts in G2/M transition of mitotic cell cycle [genetic interaction: PMID 9736614]
- CDC53 has protein-macromolecule adaptor activity; input SKP1 [physical interaction: PMID 9499404]
- CDC53 has protein-macromolecule adaptor activity [mutant phenotype: PMID 9499404]
- CDC53 has protein-macromolecule adaptor activity; input CDC34 [physical interaction: PMID 9499404]
Other statements:
- CDC53 (contributes to ubiquitin protein ligase activity) [direct assay: PMID 9346238]
- CDC53 (contributes to ubiquitin-protein transferase activity) [direct assay: PMID 10385629]
- CDC53 (part of SCF ubiquitin ligase complex) [physical interaction: PMID 9346239]